Curated model of A. baumannii AB0057 (BioModels MODEL2406250011): Phenylalanine metabolism
Organism: Acinetobacter baumannii AB0057
19 reactions and 30 genes.

- D-Erythrose 4-phosphate + Water + Phosphoenolpyruvate → 2-Dehydro-3-deoxy-D-arabino-heptonate 7-phosphate + hydrogenphosphate in the cytoplasm. 3-deoxy-D-arabino-heptulosonate 7-phosphate synthetase (EC 4.1.2.15, 2.5.1.54), encoded by (g.1744.peg.576 or g.1744.peg.1793) and unknown genes.
- 2-Dehydro-3-deoxy-D-arabino-heptonate 7-phosphate → 3-Dehydroquinate + hydrogenphosphate in the cytoplasm. 3-dehydroquinate synthase (EC 4.2.3.4), encoded by g.1744.peg.2154.
- 3-Dehydroquinate → 3-Dehydroshikimate + Water in the cytoplasm. 3-dehydroquinate dehydratase, irreversible (EC 4.2.1.10), encoded by g.1744.peg.1326 or g.1744.peg.1838.
- 3-Dehydroshikimate → Protocatechuate + Water in the cytoplasm. Dehydroshikimate dehydratase (EC 4.2.1.118), encoded by g.1744.peg.1780 or g.1744.peg.724.
- 3-Dehydroshikimate + proton + Nicotinamide adenine dinucleotide phosphate - reduced ⇌ Nicotinamide adenine dinucleotide phosphate + Shikimate in the cytoplasm. Shikimate dehydrogenase (EC 1.1.1.25, 1.1.1.282), encoded by g.1744.peg.2903.
- ATP + Shikimate → ADP + proton + Shikimate 5-phosphate in the cytoplasm. Shikimate kinase (EC 2.7.1.71), encoded by 480119.5.peg.3502.
- Phosphoenolpyruvate + Shikimate 5-phosphate ⇌ 5-O-(1-Carboxyvinyl)-3-phosphoshikimate + hydrogenphosphate in the cytoplasm. 3-phosphoshikimate 1-carboxyvinyltransferase (EC 2.5.1.19), encoded by 480119.5.peg.2541.
- 5-O-(1-Carboxyvinyl)-3-phosphoshikimate → chorismate + hydrogenphosphate in the cytoplasm. Chorismate synthase (EC 4.2.3.5), encoded by 480119.5.peg.1870.
- chorismate → Prephenate in the cytoplasm. Chorismate mutase (EC 5.4.99.5), encoded by 480119.5.peg.2542.
- L-Arogenate + Oxaloacetate ⇌ L-aspartate(1-) + Prephenate in the cytoplasm. L-arogenate:2-oxoglutarate aminotransferase (EC 2.6.1.57), encoded by 480119.5.peg.124 or 480119.5.peg.1604 or 480119.5.peg.1652 or 480119.5.peg.2263 or 480119.5.peg.242 or 480119.5.peg.2562 or 480119.5.peg.2847 or 480119.5.peg.3677 or 480119.5.peg.3745 or 480119.5.peg.719.
- proton + Prephenate → carbon dioxide + Water + keto-phenylpyruvate in the cytoplasm. Prephenate dehydratase (EC 4.2.1.51, 4.2.1.91), encoded by 480119.5.peg.2542.
- 2-Oxoglutarate + L-phenylalanine ⇌ L-glutamate(1-) + keto-phenylpyruvate in the cytoplasm. Phenylalanine transaminase (EC 2.6.1.1, 2.6.1.42, 2.6.1.5, 2.6.1.57, 2.6.1.58, 2.6.1.9), encoded by g.1744.peg.399 or (unknown gene and g.1744.peg.3237).
- O2 + keto-phenylpyruvate → 2-Hydroxyphenylacetate + carbon dioxide in the cytoplasm. Phenylpyruvate:oxygen oxidoreductase (hydroxylating,decarboxylating) (EC 1.13.11.27), encoded by g.1744.peg.3660 or g.1744.peg.3660.
- proton + L-phenylalanine → carbon dioxide + 2-phenylethanaminium in the cytoplasm. L-Phenylalanine carboxy-lyase (EC 4.1.1.28, 4.1.1.53), encoded by g.1744.peg.3361.
- Pyrroloquinoline-quinone + Quinate → 3-Dehydroquinate + Reduced pyrroloquinoline-quinone in the cytoplasm. Quinate dehydrogenase  pyrroloquinoline quinone (EC 1.1.99.25, 1.1.5.8), encoded by g.1744.peg.1962.
- Water + Nicotinamide adenine dinucleotide + phenylacetaldehyde → 2 proton + Nicotinamide adenine dinucleotide - reduced + phenylacetate in the cytoplasm. Phenylacetaldehyde:NAD+ Oxidoreductase Phenylalanine Metabolism Styrene Degradation (EC 1.2.1.5), encoded by g.1744.peg.1027.
- ATP + Coenzyme A + phenylacetate → AMP + phenylacetyl-CoA(4-) + Diphosphate in the cytoplasm. Phenylacetate-CoA ligase (EC 6.2.1.30), encoded by g.1744.peg.313 or g.1744.peg.463.
- Water + O2 + phenylacetyl-CoA(4-) → cis-dihydrodiol derivative of phenylacetyl-CoA in the cytoplasm. predicted multicomponent oxygenase/reductase subunit for phenylacetic acid degradation (EC 1.14.13.149), no gene assigned.
- Coenzyme A + cis-dihydrodiol derivative of phenylacetyl-CoA + Water → Acetyl-CoA + 3-hydroxyadipyl-CoA in the cytoplasm. Beta-ketoadipyl-CoA thiolase (EC 2.3.1.16), no gene assigned.

Genes: 480119.5.peg.2542, 480119.5.peg.1870, g.1744.peg.576, g.1744.peg.1793, g.1744.peg.2154, g.1744.peg.1326, g.1744.peg.1838, g.1744.peg.1780, g.1744.peg.724, 480119.5.peg.124, 480119.5.peg.1604, 480119.5.peg.1652, 480119.5.peg.2263, 480119.5.peg.242, 480119.5.peg.2562, 480119.5.peg.2847, 480119.5.peg.3677, 480119.5.peg.3745, 480119.5.peg.719, g.1744.peg.313, g.1744.peg.463, g.1744.peg.399, g.1744.peg.3237, g.1744.peg.3361, g.1744.peg.3660, 480119.5.peg.2541, g.1744.peg.1962, g.1744.peg.2903, 480119.5.peg.3502, g.1744.peg.1027